C22orf28: innate immunity interactions
Curated in InnateDB. Organism: Homo sapiens.

- BMI1 physically associates with RTCB (C22orf28) (physical association). coimmunoprecipitation, epithelial cell, prostate gland, PMID 24457600